Pathway figure: Canonical pathway and upstream regulator effects analysis identifies inflammatory response, migration, and proliferation pathways enriched in trkB.T1 KO astrocytes
Paper: Truncated TrkB.T1-Mediated Astrocyte Dysfunction Contributes to Impaired Motor Function and Neuropathic Pain after Spinal Cord Injury. Jessica J. Matyas, et al. J Neurosci. 2017 Apr 5;37(14):3956-3971. PMC5394902, Figure 2
Candidate Homo sapiens genes, from OCR of the figure and alias matching: PPARG, TNF, PTGS2, CFB, ITGAM, C3

Caption: Canonical pathway and upstream regulator effects analysis identifies inflammatory response, migration, and proliferation pathways enriched in trkB.T1 KO astrocytes. To examine which upstream regulators and pathways were statistically significantly enriched in our dataset, we used Ingenuity Pathway Analysis (Qiagen) and GO::TermFinder. Upstream regulator analysis demonstrated that our set of differentially regulated genes was predicted to inhibit cellular migration, proliferation pathways, and inflammatory response genes (not depicted in figure due to number of differentially regulated genes; gene list can be found in Table 1 at https://www.nursing.umaryland.edu/directory/susan-dorsey/). Per the prediction legend, blue is predicted inhibition; orange is predicted activation. Genes colored in green are significantly downregulated in trkB.T1 KO astrocytes compared with WT astrocytes. Red indicates upregulation of the particular gene. The yellow line indicates that the findings from the RNAseq experiment are inconsistent with the state of the downstream outcome from the upstream regulator (e.g., proliferation, migration). The darker the color, the greater the degree of dysregulation.
